Source: MetaCyc pathway diagram

Processes:
1. (2E,6E)-farnesyl diphosphate + 3 IPP => 3 diphosphate + all-trans-hexaprenyl diphosphate
   catalysed by: hexaprenyl diphosphate synthase (hexaprenyl diphosphate synthase component A, hexaprenyl diphosphate synthase component B); hexaprenyl diphosphate synthase; hexaprenyl-diphosphate synthase

Pathway name: hexaprenyl diphosphate biosynthesis

Identifier: HEXPPSYN-PWY
